Caption: (A) Sorting of β-barrel proteins. The precursors of β-barrel proteins are initially transported via the translocase of the outer membrane (TOM complex) into the intermembrane space (IMS). IMS chaperone complexes transfer the precursors to the sorting and assembly machinery (SAM complex). The two essential subunits, Sam50 and Sam35, cooperate in insertion of the precursors into the outer membrane. Steps 1–3 show the general pathway for sorting of β-barrel proteins. Steps 4 and 5 depict specific additional steps of the assembly pathway of the β-barrel protein, Tom40. Mim1 supports integration of the Tom40 precursor into the outer membrane; Tom40 then associates with Tom5 and a further Tom40 molecule, followed by Mdm10-supported assembly of the oligomeric TOM complex.(B) Insertion of α-helical proteins. Mitochondrial outer membrane proteins with α-helical transmembrane segments that typically function as sorting signals are imported by different pathways, depending on the location of the sorting signal. For different precursor proteins, a dependence on Mim1, Tom70, the TOM complex and/or SAM has been reported, but the mechanisms of membrane integration have not yet been defined.(C) Evolutionary conservation of β-barrel sorting from Gram-negative bacteria to mitochondria. Bacteria synthesize the precursor proteins in the cytoplasm. The precursors are translocated through the Sec machinery to the periplasm and guided by chaperones to the β-barrel assembly machinery (BAM) of the outer membrane. For mitochondrial β-barrel proteins, the site of synthesis and the initial translocation through the TOM complex are different from bacteria, yet the subsequent steps of chaperone-guided transfer through the IMS and insertion into the outer membrane by the SAM complex share characteristics with the bacterial system. Sam50 is homologous to the central BAM component BamA (Omp85/YaeT). However, differences are also apparent as the other SAM and BAM subunits, as well as the chaperones of the IMS and periplasm, are not homologous to each other, and the lipid composition of the mitochondrial outer membrane is different from that of the bacterial outer membrane.
Paper: Importing Mitochondrial Proteins: Machineries and Mechanisms. Agnieszka Chacinska, et al. Cell. ;138(4):628-644. PMC4099469, F5
Pathway figure: Importing Mitochondrial Proteins: Machineries and Mechanisms
